Increased, Serum creatinine leads to Occurrence, Cytoplasmic vacuolization (podocyte)
Key event relationship 816, AOP-Wiki
Upstream event: Increased, Serum creatinine
Downstream event: Occurrence, Cytoplasmic vacuolization (podocyte)

Taxa (evidence): Sprague-Dawley, human

Part of:
- Kidney dysfunction by decreased thyroid hormone (AOP 128)